Ttc39c: innate immunity interactions
Curated in InnateDB. Organism: Mus musculus.

Stat4 interacts with Ttc39c (transcriptional regulation; Ttc39c dna). chromatin immunoprecipitation array, CD4-positive helper T cell, PMID 19710469